Pathway figure: Functions of BAG families in mitochondrial homeostasis and PCD in mammals and plants
Paper: Plant Mitophagy in Comparison to Mammals: What Is Still Missing?. Kaike Ren, et al. Int J Mol Sci. 2021 Feb;22(3):1236. PMC7865480, F3
Possible Homo sapiens genes, matched automatically to the figure's text: PINK1, BAG4, GET4, BAG6, CASP1, CASP2, CASP8, CASP9, CASP14, CASP12, CASP3, CASP4, CASP5, CASP6, CASP7, CASP10, BAK1, BAG3, HSPA8, MAP1LC3A, KYAT1, NBR1, GABARAPL2, BAG1

Caption: Functions of BAG families in mitochondrial homeostasis and PCD in mammals and plants. (A) Balance between anti-apoptotic and anti-survival Bcl-2 proteins determines the levels of the pro-death and pro-survival pathways. In addition, 6 isoforms of BAG proteins are coded in mammals, among which BAG1 mainly participates in unfolded protein response [,]; BAG3 induces autophagy by competing with BAG1 and binding with p62 as well microtubule regulator, or by directly binding with OMM protein to promote autophagy [,,,]; BAG4 and BAG5 both inhibit mitophagy by suppressing Parkin activity and pro-survival pathway [,]; BAG6 forms a ternary complex in the nucleus to promote pro-apoptotic activity via REAPER, and also participates in proteasome-mediated unfolded protein response []. (B) In plants, although no homologues of Bcl-2 proteins have been identified, seven isoforms of BAG proteins are found, which have diverse distributions. BAG1-3 has been implicated in binding to HSC70, mediating the unfolded protein response [,,,]; BAG4 has been shown to interact with the potassium channel KAT1 to participate in stomatal movement []; BAG5 is a mitochondrial-localized protein, whose activity is switched by Ca2+ levels via regulating its binding affinity towards CaM and Hsc70 []; BAG6 requires a proteolytic process in the vacuole for its activation, which participates in pathogen response and autophagy as well [,]; BAG7 is an ER-localized protein, which forms a complex with Hsc70 ortholog BIP protein and bZIP28 upon ER stress []. Additionally, after cleavage, BAG7 will undergo SUMOylating and tranlocation to interact with the WRKY29 in the nucleus to regulate the expression of several anti-stress genes [].
